Pinaverium Drug Metabolism (SMP0130892, PW132560)

Organism: Homo sapiens
Category: Metabolite Pathway / Metabolic

Summary
Pinaverium is a drug that is not metabolized by the human body as determined by current research and biotransformer analysis. Pinaverium passes through the liver and is then excreted from the body mainly through the kidney.

Proteins
Solute carrier organic anion transporter family member 1B1 (SLCO1B1, Q9Y6L6)

Compounds and other labels in the diagram
Liver

References
PMID 29126136, PMID 10358072, PMID 10601278, PMID 10644574